Pathway figure: Basal Cell Carcinoma and Hedgehog Pathway Inhibitors: Focus on Immune Response
Paper: Basal Cell Carcinoma and Hedgehog Pathway Inhibitors: Focus on Immune Response. Donatella Gambini, et al. Front Med (Lausanne). 2022;9:893063. PMC9237470, F2
Candidate Homo sapiens genes, from OCR of the figure and alias matching: PTCH1, SMO, SUFU
Candidate Mus musculus genes, from OCR of the figure and alias matching: Ptch1, Smo, Sufu

Caption: Pharmacological inhibition of Hedgehog signaling pathway. Vismodegib and sonidegib act inhibiting SMO, even if derepressed by mutated PTCH1. No signals reach the nucleus to promote transcriptional activity of Hh target genes.
